IGKV3D-20: pathway-derived functional interactions
Reactome functional interaction network. Organism: Homo sapiens.

- IGKV3D-20 acts on [catalysis, same complex, shared input] VAV2, VAV3.
- IGKV3D-20 acts on [catalysis] C2, C4A, C4B, GAB2, GRAP2, ITK, LAT, LAT2, LCP2, PRKCQ, RAC1, SHC1, TEC.
- IGKV3D-20 acts on and is acted on by [activation, catalysis, same complex, shared input] C1QA, C1QB, C1QC.
- IGKV3D-20 acts on and is acted on by [catalysis, same complex, shared input] BLNK, BTK, CD247, CD3G, CD79A, CD79B, FCGR1A, FCGR2A, FCGR3A, GRB2, IGHD, IGHG1, IGHG2, IGHG3, IGHG4, IGHM, IGHV, IGHV1-2, IGHV1-46, IGHV1-69, IGHV2-5, IGHV2-70, IGHV3-11, IGHV3-13, IGHV3-23, IGHV3-30, IGHV3-33, IGHV3-48, IGHV3-53, IGHV3-7, IGHV3-9, IGHV4-34, IGHV4-39, IGHV4-59, IGHV7-81, IGKC, NCK1, PLCG1, PLCG2, SH3KBP1, SOS1, VAV1.
- IGKV3D-20 acts on and is acted on by [catalysis, shared input] IGKV1-12, IGKV1-16, IGKV1-17, IGKV1-33, IGKV1-39, IGKV1-5, IGKV1D-12, IGKV1D-16, IGKV2-29, IGKV2-30, IGKV2D-28, IGKV2D-30, IGKV2D-40, IGKV3-11, IGKV3-15, IGKV3-20, IGKV4-1, IGKV5-2, IGLC1, IGLC2, IGLC3, IGLC6, IGLC7, IGLV, IGLV1-40, IGLV1-44, IGLV1-47, IGLV1-51, IGLV2-11, IGLV2-14, IGLV2-23, IGLV2-8, IGLV3-1, IGLV3-19, IGLV3-21, IGLV3-25, IGLV3-27, IGLV6-57, IGLV7-43, V1-11, V1-13, V1-16, V1-20, V1-3, V1-5, V1-7, V1-9, V2-11, V2-15, V2-17, V2-19, V2-8, V3-2, V3-3, V3-4, V4-1, V4-2, V4-6, V5-1, V5-4, V5-6.
- IGKV3D-20 inhibits (-) and is acted on by [catalysis, inhibition, same complex] LYN.
- IGKV3D-20 inhibits (-) and is acted on by [catalysis, inhibition] BLK, FYN.
- IGKV3D-20 is acted on by [activation] CRP.
- IGKV3D-20 is acted on by [catalysis, inhibition, same complex, shared input] SYK.
- IGKV3D-20 is acted on by [catalysis] FGR, HCK, SRC, YES1.
- IGKV3D-20 is functionally linked, without direction, to [same complex, same reaction, shared input] CD22, PTPN6.
- IGKV3D-20 is functionally linked, without direction, to [same complex, shared input] CRK, DOCK1, ELMO1, ELMO2, FCAMR, FCER1A, FCER1G, FCGR2B, MS4A2, PIK3CA, PIK3CB, PIK3R1, PIK3R2, SERPING1.
- IGKV3D-20 is functionally linked, without direction, to [same complex] AMBP, C1R, C1S, IGHA1, IGHA2, IGHE, JCHAIN.
- IGKV3D-20 is functionally linked, without direction, to [shared input] ACTR2, ACTR3, ARPC1A, ARPC1B, ARPC2, ARPC3, ARPC4, ARPC5, MYH2, MYO1C.